# HNRNPU
Organism: Homo sapiens
Identifier: Q00839
Protein name: Heterogeneous nuclear ribonucleoprotein U

Regulation collected from pathway and interaction resources:
- PRKDC (DNA-dependent protein kinase catalytic subunit) activates HNRNPU [HPRD, PhosphoSite, RLIMS-P, SIGNOR, SPIKE, Sparser, iPTMnet, phosphoELM; PMID 19351595, 19844162, 25986610, 27303920, 25030905]
- IKBKB (Inhibitor of nuclear factor kappa-B kinase subunit beta) acts on HNRNPU [PhosphoPoint, SPIKE; PMID 14743216, 17145710]
- PLK1 (Serine/threonine-protein kinase PLK1) acts on HNRNPU [PhosphoSite, REACH, RLIMS-P, Sparser, iPTMnet; PMID 25986610, 27303920]
- ATR (Serine/threonine-protein kinase ATR) acts on HNRNPU [SPIKE; PMID 17478428]
- AURKB (Aurora kinase B) acts on HNRNPU [PhosphoSite; PMID 33053167]
- CASP3 (Caspase-3) acts on HNRNPU [HPRD, HPRD-phos; PMID 10671544]
- MAP3K14 (Mitogen-activated protein kinase kinase kinase 14) acts on HNRNPU [PhosphoPoint, SPIKE; PMID 14743216]
- MYC (Myc proto-oncogene protein) activates HNRNPU [SPIKE; PMID 17093053]
- PRKDC+XRCC6 complex acts on HNRNPU [SPIKE; PMID 19351595]
- SYK (Tyrosine-protein kinase SYK) acts on HNRNPU [HPRD, PhosphoPoint; PMID 7831290]
- UBQLN2 (Ubiquilin-2) activates HNRNPU [Lit-BM-17, SIGNOR; PMID 25616961]
- Signalling regulators without a cited paper, each acts on HNRNPU: ATM [SPIKE]
- AR (Androgen receptor) regulates transcription of HNRNPU [HTRIdb; PMID 20610535]
- Phosphorylation at Ser14 by AURKB [PhosphoSite]
- Phosphorylation at Ser26 by AURKB [PhosphoSite]
- Phosphorylation at Ser59 by PRKDC [HPRD, PhosphoSite, RLIMS-P, SIGNOR, Sparser, phosphoELM; PMID 19351595, 25030905, 25986610, 27303920]; PLK1 [PhosphoSite, REACH, RLIMS-P, Sparser; PMID 25986610, 27303920]
- Cleavage at Asp100 by CASP3 [HPRD; PMID 10671544]
- Binding partners, no direction known: ACTB [HINT, HPRD; PMID 15711563, 18710935]; BTRC [HINT, HPRD, InnateDB; PMID 11850407, 33961781]; CD5 [DIP, HPRD; PMID 9079809]; CDKN2A [InnateDB, Lit-BM-17; PMID 21988832]; CDKN2A [InnateDB, Lit-BM-17; PMID 21988832]; GAS7 [DOMINO, SPIKE; PMID 16055720]; HMGB1 [HINT, IntAct; PMID 31694235]; HNRNPD [HINT, IntAct, Lit-BM-17; PMID 26496610, 35271311, 22365833, 30021884]; IGF2BP1 [HINT, IntAct; PMID 19029303, 26496610, 35271311]; NDRG1 [HPRD, SPIKE; PMID 17220478, 17145710]; NR3C1 [HPRD, MPPI; PMID 9353307]; PRMT1 [HINT, HPRD, SPIKE; PMID 11850402, 33961781, 35271311, 16713569]; SMN1 [HPRD, SPIKE; PMID 8670859]; STAU1 [HPRD, SPIKE; PMID 15121898, 17145710]; SYNCRIP [HINT, Lit-BM-17; PMID 26496610, 22365833]; TOP1 [HINT, SPIKE; PMID 15848144, 35271311, 17145710]; WBP4 [DOMINO, SPIKE; PMID 16055720]

Intercellular roles and location: intracellular